Lilrb3: innate immunity interactions
Curated in InnateDB. Organism: Mus musculus.

- Complex of 3 interactors (physical association). anti bait coimmunoprecipitation, macrophage, bone marrow, PMID 20398663; anti bait coimmunoprecipitation, B cell, PMID 19687229; anti bait coimmunoprecipitation, thymocyte, PMID 19684158; anti bait coimmunoprecipitation, PMID 22660330
- Complex of 3 interactors (physical association). fluorescent resonance energy transfer, T cell, PMID 19684158
- Complex of 4 interactors (physical association). anti bait coimmunoprecipitation, eosinophil, spleen, PMID 18316626
- Complex of 4 interactors (physical association). anti bait coimmunoprecipitation, macrophage, PMID 20398663; anti bait coimmunoprecipitation, eosinophil, spleen, PMID 18316626
- Complex of 4 interactors (physical association). anti bait coimmunoprecipitation, macrophage, bone marrow, PMID 19687229
- Lilrb3 interacts with Nr0b2 (physical association). coimmunoprecipitation, macrophage, bone marrow, PMID 19687229
- Lilrb3 physically interacts with Ptpn6 (physical interaction). coimmunoprecipitation, pro-B cell, peripheral blood, PMID 11812650; coimmunoprecipitation, PMID 15723811
- Lyn interacts with Lilrb3 (physical association). coimmunoprecipitation, macrophage, bone marrow, PMID 19687229
- Ptpn11 interacts with Lilrb3 (physical association). coimmunoprecipitation, pro-B cell, peripheral blood, PMID 11812650; coimmunoprecipitation, PMID 15723811